RHEA:57160: L-arginyl-[ribosomal protein eS6] + 2-oxoglutarate + O2 = (3R)-3-hydroxy-L-arginyl-[ribosomal protein eS6] + succinate + CO2

Left side:
- L-arginyl-[ribosomal protein eS6]: GENERIC:14839; reactive part L-arginine residue (CHEBI:29965)
- 2-oxoglutarate [2-oxoglutarate(2−)]: CHEBI:16810; formula C5H4O5, charge -2; SMILES O=C([O-])CCC(=O)C(=O)[O-]
- O2 [dioxygen]: CHEBI:15379; formula O2, charge 0; SMILES O=O
Right side:
- (3R)-3-hydroxy-L-arginyl-[ribosomal protein eS6]: GENERIC:14840; reactive part (3R)-3-hydroxy-L-arginine residue (CHEBI:78294)
- succinate [succinate(2−)]: CHEBI:30031; formula C4H4O4, charge -2; SMILES O=C([O-])CCC(=O)[O-]
- CO2 [carbon dioxide]: CHEBI:16526; formula CO2, charge 0; SMILES O=C=O
Reaction SMILES (left to right): *N[C@@H](CCCNC(N)=[NH2+])C(*)=O.O=C([O-])CCC(=O)C(=O)[O-].O=O>>*N[C@H](C(*)=O)[C@H](O)CCNC(N)=[NH2+].O=C([O-])CCC(=O)[O-].O=C=O
Status: approved, chemically balanced.
Gene Ontology function: GO:0106157 peptidyl-arginine 3-dioxygenase activity
Specific form of: L-arginyl-[protein] + 2-oxoglutarate + O2 = (3R)-3-hydroxy-L-arginyl-[protein] + succinate + CO2 (RHEA:56744)

Literature: PMID:29563586
